Automatic matches of the figure's words to Homo sapiens gene names (unchecked): AXIN1, AXIN2, CHKA, WNT1, WNT2, WNT2B, WNT3, WNT3A, WNT4, WNT6, WNT7A, WNT7B, WNT8A, WNT8B, WNT9A, WNT9B, WNT10A, WNT10B, WNT11, WNT16, WNT5A, WNT5B, CP, DVL1, DVL1P1, DVL2, DVL3, IFT81, BTRC

Caption: A model depicting the β-catenin phosphorylation–degradation cascade. (a) Axin recruits CKI to phosphorylate β-catenin at S45. (b,c) S45 phosphorylation primes β-catenin for the succeeding GSK-3β phosphorylation cascade, finally hitting the S33/37 sites. (d) Phosphorylation at S33/37 creates a docking site for β-TrCP/E3RS, promoting the ubiquitination and degradation of β-catenin. (e) Wnt signaling, possibly through Dvl and CKI, regulates S45 phosphorylation.
Paper: Axin-mediated CKI phosphorylation of β-catenin at Ser 45: a molecular switch for the Wnt pathway. Sharon Amit, et al. Genes Dev. 2002 May 1;16(9):1066-1076. PMC186245, F7
Pathway figure: Model depicting the Beta-catenin phosphorylation–degradation cascade
